Organism: Aspergillus fumigatus (strain CBS 144.89 / FGSC A1163 / CEA10) (Neosartorya fumigata)

Member: Ubiquinone biosynthesis protein coq4, mitochondrial, gene coq4, UniProt B0XYZ8, EC 4.1.1.130
  a 4-hydroxy-3-methoxy-5-(all-trans-polyprenyl)benzoate + H(+) = a 2-methoxy-6-(all-trans-polyprenyl)phenol + CO2 [RHEA:81179]
  Cofactors: Zn(2+)
  Location: Mitochondrion inner membrane; Peripheral membrane protein; Matrix side
  Function: Lyase that catalyzes the C1-decarboxylation of 4-hydroxy-3-methoxy-5-(all-trans-polyprenyl)benzoic acid into 2-methoxy-6-(all-trans-polyprenyl)phenol during ubiquinone biosynthesis.
  Evidence for the pathway: by sequence model

Pathway: ubiquinone biosynthesis (cofactor biosynthesis) in Aspergillus fumigatus (strain CBS 144.89 / FGSC A1163 / CEA10) (Neosartorya fumigata).
